POLR2K
Organism: Homo sapiens
Identifier: P53803
Protein name: DNA-directed RNA polymerases I, II, and III subunit RPABC4

Regulation collected from pathway and interaction resources:
- Signalling regulators without a cited paper, each activates POLR2K: CCNT1, CCNT2, CDK9, ERCC2, ERCC3, GTF2H1, GTF2H3, GTF2H4, NFIA, NFIB, NFIC, NFIX, SSB [Wang]
- hsa-miR-1-3p targets the mRNA of POLR2K [miRecords; PMID 15685193]
- Binding partners, no direction known: POLR2A [HINT, Wang; PMID 35271311, 9201987]; POLR2B [HINT, Wang; PMID 27193682, 30190596, 31110295, 33707221, 33767390, 35271311, 9201987]; POLR2C [HINT, HPRD, Wang; PMID 27193682, 30190596, 31110295, 33707221, 33767390, 35271311, 9201987]; POLR2D [HINT, HPRD, Wang; PMID 10567706, 35271311]; POLR2E [HINT, HPRD, Wang; PMID 33558764, 35271311, 9201987]; POLR2F [HINT, Wang; PMID 35271311, 9201987]; POLR2G [HINT, Wang; PMID 35271311, 9201987]; POLR2H [HINT, HPRD, Wang; PMID 35271311, 9201987]; POLR2J [HINT, Wang; PMID 27193682, 30190596, 31110295, 33707221, 33767390, 33961781, 35271311, 9201987]; POLR2L [HINT, Wang; PMID 27193682, 30190596, 31110295, 33335104, 33558764, 33558766, 33674783, 33707221, 33767390, 34671025, 34675218, 34887565, 35271311, 36271492, 37165065]; POLR3B [HINT, Wang; PMID 33335104, 33558764, 33558766, 33674783, 34675218, 35271311, 37165065]; POLR3E [HINT, Wang; PMID 26496610, 33558766, 35271311]

Intercellular roles and location: intracellular